STRBP: innate immunity interactions
Curated in InnateDB. Organism: Homo sapiens.

- BMI1 interacts with STRBP (physical association). coimmunoprecipitation, epithelial cell, prostate gland, PMID 24457600; affinity chromatography technology, PMID 24457600
- RNF2 interacts with STRBP (physical association). anti bait coimmunoprecipitation, epithelial cell, prostate gland, PMID 24457600; affinity chromatography technology, PMID 24457600